Equation: N,N'-diacetylchitobiose + H2O = N-acetyl-beta-D-glucosaminyl-(1->4)-D-glucosamine + acetate
Left side:
- N,N'-diacetylchitobiose: CHEBI:28681; formula C16H28N2O11, charge 0; SMILES CC(=O)N[C@H]1[C@H](O[C@H]2[C@H](O)[C@@H](NC(C)=O)C(O)O[C@@H]2CO)O[C@H](CO)[C@@H](O)[C@@H]1O
- H2O [water]: CHEBI:15377; formula H2O, charge 0; SMILES O
Right side:
- N-acetyl-beta-D-glucosaminyl-(1->4)-D-glucosamine [N-acetyl-β-D-glucosaminyl-(1→4)-D-glucosaminium(1+)]: CHEBI:59910; formula C14H27N2O10, charge 1; SMILES CC(=O)N[C@H]1[C@H](O[C@H]2[C@H](O)[C@@H]([NH3+])C(O)O[C@@H]2CO)O[C@H](CO)[C@@H](O)[C@@H]1O
- acetate: CHEBI:30089; formula C2H3O2, charge -1; SMILES CC(=O)[O-]
Reaction SMILES (left to right): CC(=O)N[C@H]1[C@H](O[C@H]2[C@H](O)[C@@H](NC(C)=O)C(O)O[C@@H]2CO)O[C@H](CO)[C@@H](O)[C@@H]1O.[H]O[H]>>CC(=O)N[C@H]1[C@H](O[C@H]2[C@H](O)[C@@H]([NH3+])C(O)O[C@@H]2CO)O[C@H](CO)[C@@H](O)[C@@H]1O.CC(=O)[O-]
Status: approved, chemically balanced.

Enzymes curated in Swiss-Prot (56 proteins, 56 organisms):
- Escherichia coli (strain K12): chbG (P37794; experimental; PMID:22797760)
- Vibrio alginolyticus: deaA (Q99PX1; experimental; PMID:16232910)
- Citrobacter koseri (strain ATCC BAA-895 / CDC 4225-83 / SGSC4696): chbG (A8AHC4; by sequence model)
- Enterobacter sp. (strain 638): chbG (A4W9L0; by sequence model)
- Escherichia coli (strain 55989 / EAEC): chbG (B7L6K7; by sequence model)
- Escherichia coli (strain ATCC 8739 / DSM 1576 / NBRC 3972 / NCIMB 8545 / WDCM 00012 / Crooks): chbG (B1IPJ7; by sequence model)
- Escherichia coli (strain K12 / DH10B): chbG (B1XGJ4; by sequence model)
- Escherichia coli (strain K12 / MC4100 / BW2952): chbG (C4ZZ89; by sequence model)
- Escherichia coli (strain SE11): chbG (B6IBF3; by sequence model)
- Escherichia coli (strain SMS-3-5 / SECEC): chbG (B1LDZ8; by sequence model)
- Escherichia coli (strain UTI89 / UPEC): chbG (Q1RB62; by sequence model)
- Escherichia coli O127:H6 (strain E2348/69 / EPEC): chbG (B7USB4; by sequence model)
- Escherichia coli O139:H28 (strain E24377A / ETEC): chbG (A7ZMK0; by sequence model)
- Escherichia coli O157:H7: chbG (Q8XE10; by sequence model)
- Escherichia coli O157:H7 (strain EC4115 / EHEC): chbG (B5YQ20; by sequence model)
- Escherichia coli O17:K52:H18 (strain UMN026 / ExPEC): chbG (B7N569; by sequence model)
- Escherichia coli O1:K1 / APEC: chbG (A1ABR4; by sequence model)
- Escherichia coli O45:K1 (strain S88 / ExPEC): chbG (B7MAU4; by sequence model)
- Escherichia coli O6:H1 (strain CFT073 / ATCC 700928 / UPEC): chbG (Q8FH10; by sequence model)
- Escherichia coli O6:K15:H31 (strain 536 / UPEC): chbG (Q0TH97; by sequence model)
- Escherichia coli O7:K1 (strain IAI39 / ExPEC): chbG (B7NT44; by sequence model)
- Escherichia coli O8 (strain IAI1): chbG (B7M1E5; by sequence model)
- Escherichia coli O81 (strain ED1a): chbG (B7MVL2; by sequence model)
- Escherichia coli O9:H4 (strain HS): chbG (A8A0S5; by sequence model)
- Escherichia fergusonii (strain ATCC 35469 / DSM 13698 / CCUG 18766 / IAM 14443 / JCM 21226 / LMG 7866 / NBRC 102419 / NCTC 12128 / CDC 0568-73): chbG (B7LQ59; by sequence model)
- Klebsiella pneumoniae subsp. pneumoniae (strain ATCC 700721 / MGH 78578): chbG (A6T7U7; by sequence model)
- Klebsiella variicola (strain 342) (Klebsiella pneumoniae): chbG (B5XT26; by sequence model)
- Proteus mirabilis (strain HI4320): chbG (B4EZQ3; by sequence model)
- Salmonella agona (strain SL483): chbG (B5F7H6; by sequence model)
- Salmonella choleraesuis (strain SC-B67): chbG (Q57PW7; by sequence model)
- Salmonella dublin (strain CT_02021853): chbG (B5FJC2; by sequence model)
- Salmonella enteritidis PT4 (strain P125109): chbG (B5QWH6; by sequence model)
- Salmonella gallinarum (strain 287/91 / NCTC 13346): chbG (B5RAY7; by sequence model)
- Salmonella heidelberg (strain SL476): chbG (B4TGF6; by sequence model)
- Salmonella newport (strain SL254): chbG (B4T4L5; by sequence model)
- Salmonella paratyphi A (strain AKU_12601): chbG (B5BA58; by sequence model)
- Salmonella paratyphi A (strain ATCC 9150 / SARB42): chbG (Q5PHB3; by sequence model)
- Salmonella paratyphi B (strain ATCC BAA-1250 / SPB7): chbG (A9N261; by sequence model)
- Salmonella paratyphi C (strain RKS4594): chbG (C0Q659; by sequence model)
- Salmonella schwarzengrund (strain CVM19633): chbG (B4TUD7; by sequence model)
- Salmonella typhi: chbG (Q8Z6H0; by sequence model)
- Salmonella typhimurium (strain LT2 / SGSC1412 / ATCC 700720): chbG (Q8ZPU1; by sequence model)
- Serratia marcescens: chbG (Q8L3B9; by sequence model)
- Shigella flexneri: chbG (P59746; by sequence model)
- Shigella flexneri serotype 5b (strain 8401): chbG (Q0T4U2; by sequence model)
- Shigella sonnei (strain Ss046): chbG (Q3Z280; by sequence model)
- Yersinia enterocolitica serotype O:8 / biotype 1B (strain NCTC 13174 / 8081): chbG (A1JKF8; by sequence model)
- Yersinia pestis: chbG (Q8ZDA6; by sequence model)
- Yersinia pestis (strain Pestoides F): chbG (A4TL15; by sequence model)
- Yersinia pestis bv. Antiqua (strain Angola): chbG (A9R3W4; by sequence model)
- Yersinia pestis bv. Antiqua (strain Antiqua): chbG (Q1C596; by sequence model)
- Yersinia pestis bv. Antiqua (strain Nepal516): chbG (Q1CKI2; by sequence model)
- Yersinia pseudotuberculosis serotype I (strain IP32953): chbG (Q667R4; by sequence model)
- Yersinia pseudotuberculosis serotype IB (strain PB1/+): chbG (B2KA89; by sequence model)
- Yersinia pseudotuberculosis serotype O:1b (strain IP 31758): chbG (A7FFP8; by sequence model)
- Yersinia pseudotuberculosis serotype O:3 (strain YPIII): chbG (B1JR86; by sequence model)

Literature: PMID:17334758, PMID:19553519, PMID:22797760, PMID:16232910

Enzyme classification: EC 3.5.1.105, chitin disaccharide deacetylase
Gene Ontology function: GO:0036311 chitin disaccharide deacetylase activity
Cross-references: MetaCyc RXN-11313; KEGG R11889
Rhea entry RHEA:27469.
